Caption: PTEN acts as the endogenous antagonist of the PI3K-regulated growth pathway. PTEN breaks down the key signaling intermediate PIP3, thereby inhibiting downstream signaling mediated by AKT and TOR. Thus, PTEN negates PI3K’s ability to drive proliferation, facilitate nutrient mobilization, and inhibit apoptosis.
Paper: The Role of the Apoptotic Machinery in Tumor Suppression. Alex R.D. Delbridge, et al. Cold Spring Harb Perspect Biol. 2012 Nov;4(11):a008789. PMC3536334, F3
Pathway figure: PTEN acts as the endogenous antagonist of the PI3K-regulated growth pathway
